Overall architecture of N-Unet
N-Unet: An Efficient Multi-Task Model for Precise Classification and Segmentation of Breast Ultrasound Images. Yafeng Yang, et al. J Imaging. 2026 May;12(5). PMC13207542, F1

Overall architecture of N-Unet. The model consists of an enhanced encoder-decoder structure incorporating Adaptive Feature Fusion (AFF) modules, Cross-Level Attention Enhancement (CLAE) modules, and a CBAM-based classification refinement mechanism. The left section represents the feature extraction and downsampling stages, while the right section highlights the multi-scale feature integration and segmentation pathways. In this schematic, the encoder is shown by the green-toned left pathway together with the diagonal main-encoder branch, whereas the decoder is shown by the red/orange-toned right reconstruction pathway. At the 256×16×16 level, the right-hand feature block already has a visible outgoing connection to the final AFF module before the network continues to the 512×8×8 bottleneck. The pale-blue hollow arrows denote the Double Conv (3×3) operation; in the rendered figure, some of these arrows appear white-filled because of the light interior shading, but they represent the same symbol rather than a separate operation
